Caption: The possible biosynthesis pathway of phenolic acids (a) and lignan secoisolariciresinol diglucoside (b) in flaxseed during germination. The dashed line represents the omission of the synthesis step, and the solid line represents the direct synthesis. Abbreviations: 4CL, 4‐coumarate CoA ligase; C3H, p‐coumarate 3‐hydroxylase; C4H, cinnamate 4‐hydroxylase; CHS, chalcone synthase; COMT, caffeic acid o‐methyltransferase; DHS, dehydroshikimate dehydratase; DPO, dirigent‐protein oxidase; GT, glucosyltransferase; PAL, phenylalanine ammonia lyase; PLR, pinoresinol‐lariciresinol reductase
Paper: The quality and antioxidant elucidation of germinated flaxseed treated with acidic electrolyzed water. Shasha Huang, et al. Food Sci Nutr. 2021 Nov;9(11):6031-6046. PMC8565247, F2
Pathway figure: Quality and antioxidant elucidation of germinated flaxseed treated with acidic electrolyzed water
